Regulated entity: WIPI1
Type: protein
Organism: Homo sapiens
Identifier: Q5MNZ9
Protein name: WD repeat domain phosphoinositide-interacting protein 1

Curated causal relations that act on it:
- PIP3 (small molecule) up-regulates WIPI1 by chemical activation.
  Evidence (PMID 22082875; Homo sapiens): We identified the human wipi protein family and found that wipi-1 specifically binds ptdins(3)p, accumulates at the phagophore and becomes a membrane protein of generated autophagosomes.
- TFE3 (Transcription factor E3) increases the expression of WIPI1 by transcriptional regulation (indirect).
  Evidence (PMID 24448649): The most significantly up-regulated genes encode proteins that play an essential role in formation of autophagosomes (ATG16L1, ATG9B, GABARAPL1, and WIPI1), as well as their degradation (UVRAG). Analysis of the LC3II/LC3I ratio upon TFE3, TFEB, or MITF1 overexpression confirmed autophagy induction (Fig. 4, B and C). Accordingly, we observed an accumulation of autophagosomes in TFE3-expressing cells